# outer membrane lipoprotein Blc (blc, PA5107)

Organism: Pseudomonas aeruginosa PAO1
Location: Outer Membrane
Specific function: transporter activity